MNXR166478: thiazole synthase

Reaction: [ThiS sulfur-carrier protein]-C-terminal Gly-Gly (MNXM1090599) + 2-[(2R,5Z)-2-carboxy-4-methylthiazol-5(2H)-ylidene]ethyl phosphate (MNXM1368923) + 2 H2O (WATER) = [ThiS sulfur-carrier protein]-C-terminal-Gly-aminoethanethioate (MNXM1563510) + 2-iminoacetate (MNXM1984) + 1-deoxy-D-xylulose 5-phosphate (MNXM622)
Not balanced or not checked.
Compounds:
- [ThiS sulfur-carrier protein]-C-terminal Gly-Gly (MNXM1090599; rheaG:12909)
- 2-[(2R,5Z)-2-carboxy-4-methylthiazol-5(2H)-ylidene]ethyl phosphate (MNXM1368923; chebi:62899), C7H7NO6PS, charge -3, SMILES CC1=N[C@@H](C(=O)[O-])S/C1=C\COP(=O)([O-])[O-]
- H2O (WATER; mnx:WATER), H2O, charge 0, SMILES [H]O[H]
- [ThiS sulfur-carrier protein]-C-terminal-Gly-aminoethanethioate (MNXM1563510; rheaG:19908)
- 2-iminoacetate (MNXM1984; chebi:77846), C2H3NO2, charge 0, SMILES [NH2+]=CC(=O)[O-]
- 1-deoxy-D-xylulose 5-phosphate (MNXM622; chebi:57792), C5H9O7P, charge -2, SMILES CC(=O)[C@@H](O)[C@H](O)COP(=O)([O-])[O-]
EC numbers: 2.8.1.10 (thiazole synthase)

The same reaction in each source database:
- Rhea 26297: [ThiS sulfur-carrier protein]-C-terminal-Gly-aminoethanethioate + 2-iminoacetate + 1-deoxy-D-xylulose 5-phosphate = [ThiS sulfur-carrier protein]-C-terminal Gly-Gly + 2-[(2R,5Z)-2-carboxy-4-methylthiazol-5(2H)-ylidene]ethyl phosphate + 2 H2O + H(+)
